Pathway: glycolysis
Organism: Staphylococcus aureus (strain Mu3 / ATCC 700698)

Class: Carbohydrate degradation

Sub-pathway: D-glyceraldehyde 3-phosphate and glycerone phosphate from D-glucose
Step 2 of 4: Glucose-6-phosphate isomerase, gene pgi (SAHV_0957), UniProt A7X0H6, EC 5.3.1.9
  alpha-D-glucose 6-phosphate = beta-D-fructose 6-phosphate [RHEA:11816]
  Location: Cytoplasm
  Evidence for the pathway: by sequence model
Step 4 of 4: Fructose-bisphosphate aldolase class 1, gene fda (SAHV_2590), UniProt A7X6Y6, EC 4.1.2.13
  beta-D-fructose 1,6-bisphosphate = D-glyceraldehyde 3-phosphate + dihydroxyacetone phosphate [RHEA:14729]
  Evidence for the pathway: by sequence model

Sub-pathway: D-glyceraldehyde 3-phosphate from glycerone phosphate
Step 1 of 1: Triosephosphate isomerase, gene tpiA (SAHV_0771), UniProt A7WZS8, EC 5.3.1.1
  D-glyceraldehyde 3-phosphate = dihydroxyacetone phosphate [RHEA:18585]
  Location: Cytoplasm
  Evidence for the pathway: by sequence model

Sub-pathway: pyruvate from D-glyceraldehyde 3-phosphate
Step 2 of 5: Phosphoglycerate kinase, gene pgk (SAHV_0770), UniProt A7WZS6, EC 2.7.2.3
  (2R)-3-phosphoglycerate + ATP = (2R)-3-phospho-glyceroyl phosphate + ADP [RHEA:14801]
  Location: Cytoplasm
  Evidence for the pathway: by sequence model
Step 3 of 5: 2,3-bisphosphoglycerate-dependent phosphoglycerate mutase, gene gpmA (SAHV_2400), UniProt A7X656, EC 5.4.2.11
  (2R)-2-phosphoglycerate = (2R)-3-phosphoglycerate [RHEA:15901]
  Evidence for the pathway: by sequence model
Step 4 of 5: Enolase, gene eno (SAHV_0773), UniProt A7WZT2, EC 4.2.1.11
  (2R)-2-phosphoglycerate = phosphoenolpyruvate + H2O [RHEA:10164]
  Cofactors: Mg(2+)
  Location: Cytoplasm. Secreted. Cell surface
  Evidence for the pathway: by sequence model
